Organism: Escherichia coli (strain UTI89 / UPEC)

Sub-pathway: L-valine from pyruvate
Step 2 of 4: Ketol-acid reductoisomerase (NADP(+)), gene ilvC (UTI89_C4330), UniProt Q1R4G3, EC 1.1.1.86
  (2R)-2,3-dihydroxy-3-methylbutanoate + NADP(+) = (2S)-2-acetolactate + NADPH + H(+) [RHEA:22068]
  (2R,3R)-2,3-dihydroxy-3-methylpentanoate + NADP(+) = (S)-2-ethyl-2-hydroxy-3-oxobutanoate + NADPH + H(+) [RHEA:13493]
  Cofactors: Mg(2+)
  Function: Involved in the biosynthesis of branched-chain amino acids (BCAA). Catalyzes an alkyl-migration followed by a ketol-acid reduction of (S)-2-acetolactate (S2AL) to yield (R)-2,3-dihydroxy-isovalerate. In the isomerase reaction, S2AL is rearranged via a Mg-dependent methyl migration to produce 3-hydroxy-3-methyl-2-ketobutyrate (HMKB). In the reductase reaction, this 2-ketoacid undergoes a metal-dependent reduction by NADPH to yield (R)-2,3-dihydroxy-isovalerate.
  Evidence for the pathway: by sequence model
Step 3 of 4: Dihydroxy-acid dehydratase, gene ilvD (UTI89_C4327), UniProt Q1R4G6, EC 4.2.1.9
  (2R)-2,3-dihydroxy-3-methylbutanoate => 3-methyl-2-oxobutanoate + H2O [RHEA:24809]
  (2R,3R)-2,3-dihydroxy-3-methylpentanoate => (S)-3-methyl-2-oxopentanoate + H2O [RHEA:27694]
  Cofactors: [2Fe-2S] cluster, Mg(2+)
  Function: Functions in the biosynthesis of branched-chain amino acids. Catalyzes the dehydration of (2R,3R)-2,3-dihydroxy-3-methylpentanoate (2,3-dihydroxy-3-methylvalerate) into 2-oxo-3-methylpentanoate (2-oxo-3-methylvalerate) and of (2R)-2,3-dihydroxy-3-methylbutanoate (2,3-dihydroxyisovalerate) into 2-oxo-3-methylbutanoate (2-oxoisovalerate), the penultimate precursor to L-isoleucine and L-valine, respectively.
  Evidence for the pathway: by sequence model

Pathway: L-valine biosynthesis (amino-acid biosynthesis) in Escherichia coli (strain UTI89 / UPEC).
